Organism: Exiguobacterium artemiae (strain DSM 17290 / CCUG 55495 / CIP 109462 / JCM 13490 / 255-15) (Exiguobacterium sibiricum)

Sub-pathway: 5-aminolevulinate from L-glutamyl-tRNA(Glu)
Step 1 of 2: Glutamyl-tRNA reductase, gene hemA (Exig_2138), UniProt B1YJV2, EC 1.2.1.70
  (S)-4-amino-5-oxopentanoate + tRNA(Glu) + NADP(+) = L-glutamyl-tRNA(Glu) + NADPH + H(+) [RHEA:12344]
  Evidence for the pathway: by sequence model
Step 2 of 2: Glutamate-1-semialdehyde 2,1-aminomutase 1, gene hemL1 (Exig_0658), UniProt B1YK58, EC 5.4.3.8
  (S)-4-amino-5-oxopentanoate = 5-aminolevulinate [RHEA:14265]
  Cofactors: pyridoxal 5'-phosphate
  Location: Cytoplasm
  Evidence for the pathway: by sequence model
Step 2 of 2: Glutamate-1-semialdehyde 2,1-aminomutase 2, gene hemL2 (Exig_2134), UniProt B1YJU8, EC 5.4.3.8
  (S)-4-amino-5-oxopentanoate = 5-aminolevulinate [RHEA:14265]
  Cofactors: pyridoxal 5'-phosphate
  Location: Cytoplasm
  Evidence for the pathway: by sequence model

Sub-pathway: coproporphyrinogen-III from 5-aminolevulinate
Step 2 of 4: Porphobilinogen deaminase, gene hemC (Exig_2137), UniProt B1YJV1, EC 2.5.1.61
  4 porphobilinogen + H2O = hydroxymethylbilane + 4 NH4(+) [RHEA:13185]
  Cofactors: dipyrromethane
  Evidence for the pathway: by sequence model

Pathway: protoporphyrin-IX biosynthesis (porphyrin-containing compound metabolism) in Exiguobacterium artemiae (strain DSM 17290 / CCUG 55495 / CIP 109462 / JCM 13490 / 255-15) (Exiguobacterium sibiricum).
